Target: CST6
Organism: Homo sapiens
Identifier: Q15828
Protein name: Cystatin-M

Regulation collected from pathway and interaction resources:
- Binding partners, no direction known: LGMN [HINT, IntAct; PMID 25630877, 33961781]

Intercellular roles and location: ecm regulator, extracellular, intracellular, secreted, secreted peptidase inhibitor